# Appendix
Organism: Homo sapiens
Source: UniProt tissue, tissue

Members (58):
1. ACKR2, ADAM28, ADAMDEC1, AGR2, AOC3, APOBR, BATF, BIVM, C1D, CBFA2T2, CCL19, CCL20, CCL21, CCL22, CCR6, CD180, CD6, CHST3, CLCA1, CLEC11A, CLEC17A, CMKLR1, CNIH1, CRLF1, CXCL13, EIF3E, EMILIN1, EMILIN2, EPPK1, GFRA3, HPGDS, HR, KEL, KNL1, LCN2, LPXN, LRRC25, MR1, MUC13, NEK11, OSBPL3, P2RY12, PARVG, PLAC8, RBP5, RBP7, REG4, S1PR4, SIGLEC10, SIGLEC5
2. SLAMF7, SULT4A1, SYTL1, TNFSF12, TNFSF14, UTP20, VEGFC, WNT16